A compound

## Properties
  Formula: C9H15N5O7S2
  Exact mass: 369.0413
  Mol weight: 369.38

The compound described above: Amidosulfuron
KEGG compound C10933

## Cross-references
  CAS: 120923-37-7
  PubChem: 13116
  ChEBI: 2635
  PDB-CCD: WRQ[PDBj]
  NIKKAJI: J661.714J
